Relations of Homo sapiens MTATP6P1 in Comparative Toxicogenomics Database, through Pathway Commons

MTATP6P1 is affected by aristolochic acid A [PMID 33212167]; beauvericin [PMID 29203277]; bisphenol A [PMID 33670352]; methylparaben [PMID 31745603].